Reaction: diphosphate + AMP + a long-chain acyl-[(phenol)carboxyphthiodiolenone synthase] = a holo-[(phenol)carboxyphthiodiolenone synthase] + ATP + a long-chain fatty acid
Not balanced or not checked.
Compounds:
- diphosphate (MNXM11; chebi:33019), HO7P2, charge -3, SMILES [H]OP(=O)([O-])OP(=O)([O-])[O-]
- AMP (MNXM728294; chebi:456215), C10H12N5O7P, charge -2, SMILES NC1=NC=NC2=C1N=CN2[C@@H]1O[C@H](COP(=O)([O-])[O-])[C@@H](O)[C@H]1O
- a long-chain acyl-[(phenol)carboxyphthiodiolenone synthase] (MNXM743916; metacycM:Long-Chain-acyl-PpsAE), C27H48N3O9PS*3, charge -1, SMILES [*]CCCCCCCCCCCCC(=O)SCCNC(=O)CCNC(=O)[C@H](O)C(C)(C)COP(=O)([O-])OC[C@H](N[*])C([*])=O
- a holo-[(phenol)carboxyphthiodiolenone synthase] (MNXM162570; metacycM:PpsAE-PKS-Protein), C14H25N3O8PS*2, charge -1, SMILES [*]N[C@@H](COP(=O)([O-])OCC(C)(C)[C@@H](O)C(=O)NCCC(=O)NCCS)C([*])=O
- ATP (MNXM3; chebi:30616), C10H12N5O13P3, charge -4, SMILES NC1=NC=NC2=C1N=CN2[C@@H]1O[C@H](COP(=O)([O-])OP(=O)([O-])OP(=O)([O-])[O-])[C@@H](O)[C@H]1O
- a long-chain fatty acid (MNXM726854; metacycM:Long-Chain-Fatty-Acids), C13H24O2*, charge -1, SMILES [*]CCCCCCCCCCCCC(=O)[O-]

The same reaction in each source database:
- MetaCyc: ATP + a long-chain fatty acid + a holo-[(phenol)carboxyphthiodiolenone synthase] => diphosphate + AMP + a long-chain acyl-[(phenol)carboxyphthiodiolenone synthase]

Names: long-chain fatty acid adenylase/transferase FadD26
EC numbers: 6.2.1.59 (long-chain fatty acid adenylase/transferase FadD26)
Source identifiers: MetaCyc RXN-18533
MetaNetX MNXR163974
